Organism: Homo sapiens
Category: Metabolite Pathway / Drug Action

## Compounds and other labels in the diagram
Rupatadine

Pathway: Rupatadine Drug Metabolism Action Pathway (SMP0144736, PW146404)